Organism: Thermodesulfovibrio yellowstonii (strain ATCC 51303 / DSM 11347 / YP87)

Sub-pathway: 5-amino-1-(5-phospho-D-ribosyl)imidazole from N(2)-formyl-N(1)-(5-phospho-D-ribosyl)glycinamide
Step 2 of 2: Phosphoribosylformylglycinamidine cyclo-ligase, gene purM (THEYE_A0887), UniProt B5YKG0, EC 6.3.3.1
  2-formamido-N(1)-(5-O-phospho-beta-D-ribosyl)acetamidine + ATP = 5-amino-1-(5-phospho-beta-D-ribosyl)imidazole + ADP + phosphate + H(+) [RHEA:23032]
  Location: Cytoplasm
  Evidence for the pathway: by sequence model

Sub-pathway: 5-amino-1-(5-phospho-D-ribosyl)imidazole-4-carboxamide from 5-amino-1-(5-phospho-D-ribosyl)imidazole-4-carboxylate
Step 1 of 2: Phosphoribosylaminoimidazole-succinocarboxamide synthase, gene purC (THEYE_A1265), UniProt B5YFN3, EC 6.3.2.6
  5-amino-1-(5-phospho-D-ribosyl)imidazole-4-carboxylate + L-aspartate + ATP = (2S)-2-[5-amino-1-(5-phospho-beta-D-ribosyl)imidazole-4-carboxamido]succinate + ADP + phosphate + 2 H(+) [RHEA:22628]
  Evidence for the pathway: by sequence model

Sub-pathway: 5-formamido-1-(5-phospho-D-ribosyl)imidazole-4-carboxamide from 5-amino-1-(5-phospho-D-ribosyl)imidazole-4-carboxamide (10-formyl THF route)
Step 1 of 1: Bifunctional purine biosynthesis protein PurH, gene purH (THEYE_A1243), UniProt B5YLE5, EC 2.1.2.3, 3.5.4.10
  (6R)-10-formyltetrahydrofolate + 5-amino-1-(5-phospho-beta-D-ribosyl)imidazole-4-carboxamide = 5-formamido-1-(5-phospho-D-ribosyl)imidazole-4-carboxamide + (6S)-5,6,7,8-tetrahydrofolate [RHEA:22192]
  IMP + H2O = 5-formamido-1-(5-phospho-D-ribosyl)imidazole-4-carboxamide [RHEA:18445]
  Evidence for the pathway: by sequence model

Sub-pathway: IMP from 5-formamido-1-(5-phospho-D-ribosyl)imidazole-4-carboxamide
Step 1 of 1: Bifunctional purine biosynthesis protein PurH, gene purH (THEYE_A1243), UniProt B5YLE5, EC 2.1.2.3, 3.5.4.10
  (6R)-10-formyltetrahydrofolate + 5-amino-1-(5-phospho-beta-D-ribosyl)imidazole-4-carboxamide = 5-formamido-1-(5-phospho-D-ribosyl)imidazole-4-carboxamide + (6S)-5,6,7,8-tetrahydrofolate [RHEA:22192]
  IMP + H2O = 5-formamido-1-(5-phospho-D-ribosyl)imidazole-4-carboxamide [RHEA:18445]
  Evidence for the pathway: by sequence model

Pathway: IMP biosynthesis via de novo pathway (purine metabolism) in Thermodesulfovibrio yellowstonii (strain ATCC 51303 / DSM 11347 / YP87).
